IVD, isovaleryl-CoA dehydrogenase (Homo sapiens)
================================================

Lipid-related gene in the LIPID MAPS Proteome Database (LMP005644). Gene ID 3712. UniProt P26440.

Synonyms: ACAD2
Alternate names: isovaleryl-CoA dehydrogenase, mitochondrial; isovaleryl CoA dehydrogenase; isovaleryl Coenzyme A dehydrogenase
Map Location: 15q14-q15
EC Number: 1.3.8.4
Summary: Isovaleryl-CoA dehydrogenase (IVD) is a mitochondrial matrix enzyme that catalyzes the third step in leucine catabolism. The genetic deficiency of IVD results in an accumulation of isovaleric acid, which is toxic to the central nervous system and leads to isovaleric acidemia. Alternatively spliced transcript variants encoding different isoforms have been found for this gene. [provided by RefSeq, Apr 2009]
Catalytic Activity: Isovaleryl-CoA + electron-transfer flavoprotein = 3-methylcrotonyl-CoA + reduced electron-transfer flavoprotein.
Cofactor: Name=FAD; Xref=ChEBI
Disease: Isovaleric acidemia (IVA) [MIM
Pathway: Amino-acid degradation; L-leucine degradation; (S)-3- hydroxy-3-methylglutaryl-CoA from 3-isovaleryl-CoA
Similarity: Belongs to the acyl-CoA dehydrogenase family.
Subcellular Location: Mitochondrion matrix.
Subunit: Homotetramer.
KEGG pathways: Metabolic pathways
BioCyc pathways: leucine degradation I
Reactome pathways: Branched-chain amino acid catabolism
GO function: flavin adenine dinucleotide binding (IEA); isovaleryl-CoA dehydrogenase activity (ISS)
GO process: branched-chain amino acid catabolic process (TAS); cellular nitrogen compound metabolic process (TAS); leucine catabolic process (ISS); small molecule metabolic process (TAS)
GO component: mitochondrial matrix (ISS)
Domains: Acyl-CoA dehydrogenase, conserved site; Acyl-CoA dehydrogenase/oxidase C-terminal; Acyl-CoA dehydrogenase/oxidase, N-terminal; Acyl-CoA dehydrogenase/oxidase, N-terminal and middle domain; Acyl-CoA oxidase/dehydrogenase, central domain